# Thymic Carcinoma
Organism: Homo sapiens
Source: DisGeNet, disease

Members (7):
- BAP1, CDKN2A, CYLD, HRAS, KIT, PBRM1, TP53